2,3-bisphosphonato-D-glycerate(5-) (Homo sapiens): relations recorded in Recon X
These relations were computed from reaction records, so a cited paper may support only one of the underlying steps.

2,3-bisphosphonato-D-glycerate(5-) is produced from 3-phosphonato-D-glyceroyl phosphate(4-) [PMID 15949708, 17052986].
2,3-bisphosphonato-D-glycerate(5-) is used to produce 3-phosphonato-D-glycerate(3-) [PMID 15949708, 17052986]; 3-phosphonato-D-glyceroyl phosphate(4-) [PMID 15949708, 17052986].